Causal activity model. Organism: Danio rerio.

1. activity of cebpb [mutant phenotype: PMID 38413586]
   is causally upstream of or within regulation of neutrophil differentiation [mutant phenotype: PMID 38413586]

Gene products: cebpb

Model: Regulation of neutrophil maturation enabled by cebpb Drer